Edwards syndrome
KEGG disease H01564
Also called: Trisomy 18
Category: Chromosomal abnormality

Edwards syndrome, also known as trisomy 18, is a chromosomal disorder due to the presence of an extra chromosome 18, either full, mosaic trisomy, or partial trisomy 18q. This disease is the second-most common autosomal trisomy, after Down syndrome. The live born prevalence is estimated as 1/6,000-1/8,000, but the overall prevalence is higher (1/2500-1/2600) due to the high frequency of fetal loss and pregnancy termination after prenatal diagnosis. The main clinical features include prenatal growth deficiency, characteristic craniofacial features, distinctive hand posture, nail hypoplasia, short hallux, short sternum, and major malformations (particularly involving the heart). Approximately 50% of newborns survive beyond 1 week while more than 90% do not survive beyond 1 years of age.

[Classification]
- Human diseases in ICD-11 classification > 20 Developmental anomalies > Chromosomal anomalies, excluding gene mutations > LD40  Complete trisomies of the autosomes

[Cross-references]
- ICD-11: LD40.2
- MeSH: C580500

[References]
- Imataka G et al. Clinical features and survival in individuals with trisomy 18: A retrospective one-center study of 44 patients who received intensive care treatments. Mol Med Rep 13:2457-66 (2016) doi:10.3892/mmr.2016.4806
- Cereda A and Carey JC. The trisomy 18 syndrome. Orphanet J Rare Dis 7:81 (2012) doi:10.1186/1750-1172-7-81
- Zhang H et al. Non-invasive prenatal testing for trisomies 21, 18 and 13: clinical experience from 146,958 pregnancies. Ultrasound Obstet Gynecol 45:530-8 (2015) doi:10.1002/uog.14792
